late cornified envelope protein
KEGG ortholog K28332
Symbol: LCE

[Pathways]
- Cornified envelope formation (map04382)

[Genes in model organisms]
- Homo sapiens (human): LCE7A, LCE4A, LCE5A, LCE2B, LCE1A, LCE1B, LCE1C, LCE1D, LCE1E, LCE1F, LCE2A, LCE2C, LCE2D, LCE3A, LCE3B, LCE3C, LCE3E, LCE3D
- Mus musculus (house mouse): 2210017I01Rik, Lce1j, Lce3a, Lce3d, Lce1k, Lce1g, Lce1m, Lce3b, Lce1a1, Lce1h, Lce1f, Lce1e, Lce1b, Lce3e, Lce3f, Lce1d, Lce1c, Lce1a2, Lce1l, Lce1i, Lce3c
- Rattus norvegicus (rat): Lce3b, Lce3e, Lce3d

[References]
- Jackson B et al. Late cornified envelope family in differentiating epithelia--response to calcium and ultraviolet irradiation. J Invest Dermatol 124:1062-70 (2005) doi:10.1111/j.0022-202X.2005.23699.x
- Niehues H et al. Psoriasis-Associated Late Cornified Envelope (LCE) Proteins Have Antibacterial Activity. J Invest Dermatol 137:2380-2388 (2017) doi:10.1016/j.jid.2017.06.003
- Holthaus KB et al. Gene duplications and gene loss in the epidermal differentiation complex during the evolutionary land-to-water transition of cetaceans. Sci Rep 11:12334 (2021) doi:10.1038/s41598-021-91863-3
- Ishitsuka Y et al. Lce1 Family Members Are Nrf2-Target Genes that Are Induced to Compensate for the Loss of Loricrin. J Invest Dermatol 136:1656-1663 (2016) doi:10.1016/j.jid.2016.04.022
